Regulator: FOS (Fos proto-oncogene, AP-1 transcription factor subunit)
Organism: Homo sapiens
Source: CollecTRI2 (part 1 of 2)
Regulator class: DNA-binding transcription factor
Content: signed links from curated resources and from text mining of abstracts (ExTRI2); counts in brackets are statements of an increase or a decrease

Activated targets (460):
- ABCB1: ExTRI2, NTNU Curated (9 up, 6 down); PMID 10026303, 25217162, 30465789, 29483928, 26867563, 23983799, 23341611, 26846508 and 5 more
- ABCC1: ExTRI2; PMID 30124866
- ABCC3: ExTRI2; PMID 23747343
- ABCG2: ExTRI2; PMID 24793792
- ACP5: ExTRI2, DoRothEA_A (3 up, 0 down); PMID 23169443, 15073183, 29637867, 35558084, 36789196, 29518052
- ACTA1: TRRUST, TFactS, DoRothEA_A; PMID 1460048
- ADAMTS4 (ADAM metallopeptidase with thrombospondin type 1 motif 4): ExTRI2; PMID 22832115
- ADAMTS5: ExTRI2; PMID 27067395, 34227467
- ADCYAP1: ExTRI2 (2 up, 0 down); PMID 24018543, 19342443
- ADIPOQ: ExTRI2; PMID 31364017
- AFP: ExTRI2, GEREDB, NTNU Curated (2 up, 0 down); PMID 1708774, 7537266
- AGRP: ExTRI2 (3 up, 0 down); PMID 11196643, 26337236, 19805233
- AGT: ExTRI2; PMID 17214612, 27866912
- AGTR1: ExTRI2 (6 up, 0 down); PMID 12215476, 17762649
- AHSG: ExTRI2; PMID 24504099
- AKR1B10: ExTRI2 (2 up, 0 down); PMID 22329800
- ALOX12: ExTRI2, GEREDB (2 up, 0 down); PMID 10441514
- AMOTL2: ExTRI2; PMID 25080976
- ANGPT2: ExTRI2 (2 up, 0 down); PMID 32679352
- ANXA6: ExTRI2; PMID 8289787
- APOH: ExTRI2; PMID 20665665
- ASPRV1: ExTRI2; PMID 16565508
- ATF3: ExTRI2; PMID 27956552
- ATM (ATM serine/threonine kinase): ExTRI2; PMID 24793792
- ATP4A: ExTRI2; PMID 7629193
- ATP6V0D2: ExTRI2; PMID 25352342, 26271279, 35920249, 37730858
- AVP: ExTRI2, TFactS (17 up, 0 down); PMID 1517486, 16543367, 20850504, 17393298, 24926317, 15955417, 14511331, 8584207 and 12 more
- AXL: ExTRI2; PMID 30860495
- B3GALT4: ExTRI2; PMID 9343929
- BAX: ExTRI2; PMID 33351232, 23494858, 29194604
- BCL2: ExTRI2, GEREDB (7 up, 0 down); PMID 19079363, 7563251, 17026529, 23494858
- BCL2L11: ExTRI2, DoRothEA_A (2 up, 0 down); PMID 12427831, 30515991, 37217464
- BDNF: ExTRI2 (7 up, 2 down); PMID 31742704, 16530956, 32949999, 11925568, 25892444, 26818516, 12853419, 33249495 and 2 more
- BECN1: ExTRI2 (2 up, 0 down); PMID 26649942
- BMP2: ExTRI2, GEREDB (7 up, 0 down); PMID 19009553, 18495116
- BMP4: GEREDB; PMID 11044605
- BRCA1: ExTRI2, NTNU Curated (3 up, 0 down); PMID 16229810, 27420286
- BRS3: ExTRI2; PMID 29568682
- C3AR1: ExTRI2 (2 up, 0 down); PMID 16253992, 36162511
- CA2 (carbonic anhydrase 2): ExTRI2; PMID 11382925
- CALCA: ExTRI2; PMID 34061020
- CALCR: ExTRI2 (2 up, 0 down); PMID 23169443, 29518052, 37730858
- CASP9: TRRUST; PMID 20188076
- CAT: ExTRI2 (6 up, 0 down); PMID 1320796, 7734293, 30683831, 10217407, 1325459
- CCK: ExTRI2, TRRUST (2 up, 0 down); PMID 1360635, 7693011, 8453059
- CCL1: ExTRI2; PMID 18981157
- CCL15: CytReg (3 up, 0 down); PMID 16364464
- CCL2: ExTRI2, CytReg, GEREDB, DoRothEA_A (15 up, 0 down); PMID 14752027, 18443042, 18024959, 8063765, 7602115, 17424890, 16206198, 9558097 and 10 more
- CCL20: ExTRI2, GEREDB (5 up, 0 down); PMID 19350575, 34989013, 27590109
- CCL22: ExTRI2; PMID 30928379
- CCL3: ExTRI2; PMID 10970869
- CCL4: ExTRI2; PMID 35579162
- CCL5: ExTRI2, TFactS, CytReg, DoRothEA_A (2 up, 1 down); PMID 19828633, 26246404, 15117956
- CCL8: ExTRI2; PMID 18981157
- CCN2 (cellular communication network factor 2): ExTRI2, GEREDB (3 up, 2 down); PMID 20877562, 25121739, 31451010, 19111553
- CCNA2: ExTRI2, NTNU Curated (9 up, 1 down); PMID 9486962, 10728429, 14699150, 21069729, 23675277, 10777595
- CCND1: ExTRI2, TRRUST, NTNU Curated, DoRothEA_A (26 up, 7 down); PMID 20188076, 21474819, 15282324, 11287611, 21069729, 19009649, 8798425, 19847806 and 23 more
- CCND3: ExTRI2; PMID 7541312
- CD14: ExTRI2, GEREDB (5 up, 0 down); PMID 18974019, 10768925, 10799905
- CD177: ExTRI2; PMID 28559244
- CD248: ExTRI2; PMID 32814938
- CD2AP: ExTRI2 (2 up, 0 down); PMID 19095050
- CD44: ExTRI2, NTNU Curated (5 up, 0 down); PMID 10657993, 25482572, 9001250, 23209736, 24793792
- CD69: ExTRI2, TFactS, DoRothEA_A; PMID 9580241
- CDH11: ExTRI2 (3 up, 0 down); PMID 25794160
- CDK4: ExTRI2, DoRothEA_A; PMID 7630629, 7541312
- CDK5: ExTRI2, GEREDB (3 up, 0 down); PMID 12763101, 15485494
- CDKN1A: ExTRI2, GEREDB, DoRothEA_A (7 up, 3 down); PMID 10891399, 12705898, 18822310, 20203690, 24037529, 17412493, 23675277, 18445683 and 2 more
- CDS1 (CDP-diacylglycerol synthase 1): ExTRI2 (3 up, 0 down); PMID 31173893, 30862571
- CEACAM6 (CEA cell adhesion molecule 6): ExTRI2; PMID 36197962
- CHAT: ExTRI2 (3 up, 1 down); PMID 9826788, 26921469
- CHD6: ExTRI2; PMID 32265337
- CHEK1: ExTRI2 (2 up, 0 down); PMID 24762558
- CHP1: ExTRI2; PMID 18309110
- CHRM1: ExTRI2; PMID 23395867
- CIITA: ExTRI2; PMID 11282557
- CKS1BP7: ExTRI2 (2 up, 0 down); PMID 36793872
- CLDN1 (claudin 1): ExTRI2 (2 up, 0 down); PMID 31536749, 36461623
- CLDN2: ExTRI2 (4 up, 2 down); PMID 22546605, 37481839, 28608828
- CLEC7A: ExTRI2 (3 up, 0 down); PMID 37481839
- COL1A2: ExTRI2; PMID 12384935
- CPE: ExTRI2; PMID 8601797
- CPNE1: ExTRI2; PMID 35985444
- CREB1 (cAMP responsive element binding protein 1): ExTRI2; PMID 27284374
- CREM: ExTRI2, TRRUST, DoRothEA_A (4 up, 0 down); PMID 21757709, 9544985, 11589989
- CRH: ExTRI2 (7 up, 1 down); PMID 24246425, 16510721, 14511331, 9387852, 26071542, 30478032, 24704193, 10501470 and 2 more
- CRHR1: ExTRI2; PMID 28431969
- CRP: ExTRI2, TRRUST, GEREDB (4 up, 0 down); PMID 18292576, 23955082, 19280766
- CRYZ: ExTRI2 (2 up, 0 down); PMID 8290267
- CSF2: ExTRI2, CytReg, DoRothEA_A (5 up, 0 down); PMID 9862439, 9190901, 11509589, 8135780
- CSF3: ExTRI2, CytReg; PMID 22284418
- CTLA4: ExTRI2; PMID 34274493
- CTNNB1 (catenin beta 1): ExTRI2; PMID 10629227
- CTSD: ExTRI2; PMID 8582202
- CTSK: ExTRI2, GEREDB (13 up, 0 down); PMID 17897792, 25048708, 23008743, 30816596, 35920249, 35558084, 26271279, 36193131 and 3 more
- CTSL: ExTRI2, DoRothEA_A (2 up, 0 down); PMID 27901001
- CXCL1: ExTRI2; PMID 30996332
- CXCL16: ExTRI2, CytReg, GEREDB (4 up, 0 down); PMID 15890643
- CXCL3: ExTRI2 (2 up, 0 down); PMID 21507677, 22384232, 35579162
- CXCL8 (C-X-C motif chemokine ligand 8): ExTRI2, HTRI, TRRUST, CytReg, DoRothEA_A (34 up, 1 down); PMID 16818736, 12218154, 8999951, 12748173, 15057743, 10969814, 15005855, 11973337 and 23 more
- CXCL9: ExTRI2; PMID 34686544
- CXCR6: ExTRI2; PMID 16870145
- CYBA: GEREDB; PMID 18309110
- CYCS: ExTRI2; PMID 9326621
- CYP11A1: ExTRI2 (2 up, 0 down); PMID 29887570
- CYP19A1: ExTRI2, SIGNOR (5 up, 0 down); PMID 19022561, 26526982
- CYP1A2: ExTRI2, TRRUST, GEREDB (3 up, 0 down); PMID 12135113
- CYP2C9: ExTRI2 (2 up, 0 down); PMID 24830941
- DBH: ExTRI2, TFactS, GEREDB, NTNU Curated (3 up, 1 down); PMID 9727025, 9572277, 15240402, 9341190
- DCSTAMP: ExTRI2 (8 up, 0 down); PMID 22200633, 17402846, 25352342, 35920249, 19641137, 36193131, 35558084
- DCTN6: ExTRI2; PMID 23675277, 10516009
- DDIT3: ExTRI2, TRRUST, DoRothEA_A (4 up, 0 down); PMID 20188076, 8670069, 23396363
- DEFB103B: ExTRI2, GEREDB (4 up, 0 down); PMID 19734018, 30275324, 19925780
- DEFB4A: ExTRI2 (3 up, 0 down); PMID 27526049, 17928537
- DNMT1: ExTRI2 (2 up, 0 down); PMID 18314485, 9888853, 12799438
- DUSP1 (dual specificity phosphatase 1): ExTRI2 (2 up, 0 down); PMID 23707387, 16829684
- EDN1: ExTRI2, NTNU Curated (4 up, 0 down); PMID 1918021, 21239258, 25446178, 25814673, 10473669, 11934840
- EFNA2: ExTRI2 (4 up, 0 down); PMID 25604255, 19299512
- EGFR: ExTRI2, NTNU Curated (3 up, 2 down); PMID 10803405, 17617207, 23675277, 7986746, 8500546, 18973190, 29794138
- EGR1 (early growth response 1): ExTRI2 (14 up, 11 down); PMID 1741159, 2115122, 7621502, 27547236, 34130714, 3140236, 3127059, 8417355 and 11 more
- EGR4: ExTRI2; PMID 1658795
- EIF2AK3 (eukaryotic translation initiation factor 2 alpha kinase 3): ExTRI2; PMID 27965308
- EPHX2: ExTRI2, NTNU Curated (2 up, 0 down); PMID 17495027
- ERCC1: ExTRI2, DoRothEA_A (2 up, 0 down); PMID 9933022, 9722577
- ERCC4: ExTRI2, TRRUST, DoRothEA_A (7 up, 0 down); PMID 20976523, 17130154, 22609303
- ERCC5: ExTRI2 (2 up, 0 down); PMID 17130154
- ETV4: ExTRI2; PMID 2555163
- EZR: ExTRI2, TRRUST, GEREDB, DoRothEA_A (7 up, 0 down); PMID 19164283, 7845686, 9285722
- F3: ExTRI2, NTNU Curated (13 up, 1 down); PMID 15201277, 7615158, 9081693, 14603525, 7547979, 9974427, 10918592, 22771387 and 4 more
- FABP4: ExTRI2; PMID 2511432, 3125983
- FAM3B: ExTRI2; PMID 21664946
- FAS: ExTRI2, TRRUST, TFactS, DoRothEA_A (7 up, 0 down); PMID 10903433, 20580678, 19927299, 19720122
- FASLG: ExTRI2, DoRothEA_A (7 up, 1 down); PMID 20580678, 19927299, 19720122, 25354492, 16829684, 9660938, 10970869
- FASN: NTNU Curated, DoRothEA_A; PMID 23135268
- FBXO10 (F-box protein 10): ExTRI2; PMID 24008983
- FGF7: ExTRI2 (2 up, 0 down); PMID 30777021
- FGFBP1: ExTRI2, TRRUST, NTNU Curated (2 up, 0 down); PMID 10753873
- FGFR1: ExTRI2 (2 up, 0 down); PMID 26387545
- FLNA: ExTRI2; PMID 34485398
- FMO4: TRRUST; PMID 20188076
- FN1: ExTRI2, TFactS, GEREDB, NTNU Curated (9 up, 2 down); PMID 14611684, 24342046, 10421838, 22759963, 3124113, 15265761, 7945571, 10325245 and 2 more
- FOSB: ExTRI2, GEREDB, NTNU Curated (6 up, 2 down); PMID 1741260, 21543584, 17105899, 15056714, 31364821, 23113797, 15276803
- FOSL1: ExTRI2, GEREDB, DoRothEA_A (13 up, 0 down); PMID 8446579, 17371847, 10655067, 1297655, 8196666, 9294610, 7791782, 7824281 and 8 more
- FOSL2 (FOS like 2, AP-1 transcription factor subunit): ExTRI2, GEREDB (6 up, 1 down); PMID 7862446, 9155033, 17105899, 11340164, 15056714, 10908602, 2107490, 12034357 and 3 more
- FOXP1 (forkhead box P1): ExTRI2 (2 up, 0 down); PMID 33716296
- FOXP2: ExTRI2; PMID 22641087
- FOXP3: ExTRI2 (3 up, 0 down); PMID 27347335
- FOXQ1 (forkhead box Q1): ExTRI2; PMID 36778115
- FSHB: ExTRI2, NTNU Curated (20 up, 0 down); PMID 18653705, 21292826, 21659477, 23178797, 23275456, 23770611, 25958044, 27089684 and 7 more
- FUT1: ExTRI2 (2 up, 0 down); PMID 29130097
- FUT4: ExTRI2; PMID 29278651
- FZD8: ExTRI2; PMID 25320014
- FZD9: ExTRI2; PMID 28665975
- GAB2: ExTRI2; PMID 7734293
- GABPB1: ExTRI2 (3 up, 0 down); PMID 29422527, 33836600
- GAD1: ExTRI2; PMID 8347810
- GAL: ExTRI2, GEREDB (2 up, 0 down); PMID 9425013, 10385697
- GAP43: ExTRI2; PMID 19819736
- GAPDH: ExTRI2; PMID 1386708
- GAS1: ExTRI2; PMID 19557575
- GAST: ExTRI2, NTNU Curated (9 up, 0 down); PMID 8997237
- GCG: ExTRI2 (5 up, 0 down); PMID 10444567, 12714357, 32292065, 26936779, 26224855
- GDE1: ExTRI2; PMID 30753902
- GDNF: ExTRI2 (5 up, 0 down); PMID 30103949, 34624416, 15193999
- GFAP: ExTRI2 (2 up, 0 down); PMID 7864828, 29520220
- GH1 (growth hormone 1): ExTRI2, NTNU Curated (3 up, 2 down); PMID 8226882, 2111988, 25195605, 10075998
- GJA1: ExTRI2 (11 up, 0 down); PMID 28903063, 36094721, 17895291, 7628395, 24641259, 9543137, 15618352, 8798588 and 2 more
- GJB1: ExTRI2; PMID 11516826
- GNRH1: ExTRI2 (65 up, 8 down); PMID 30630179, 28890143, 8838143, 7628409, 7664977, 9795199, 23393128, 19045837 and 51 more
- GNRHR: ExTRI2 (3 up, 1 down); PMID 25958044, 12145309, 11014215, 10194763, 9627120, 19045837, 12586760, 9873026
- GOSR1: ExTRI2; PMID 21482740
- GPER1: ExTRI2 (6 up, 0 down); PMID 18467441, 23274518, 19749156, 26415222, 26607335
- GPHA2: ExTRI2; PMID 10838085
- GRIN1: ExTRI2; PMID 31364821
- GRIN2A: ExTRI2; PMID 25855177
- GRIN2B (glutamate ionotropic receptor NMDA type subunit 2B): ExTRI2; PMID 25855177
- GRN: ExTRI2; PMID 24793792
- GSTK1: ExTRI2 (3 up, 0 down); PMID 8206948, 8770536, 8261458
- GSTP1: ExTRI2, TRRUST, TFactS, DoRothEA_A (4 up, 0 down); PMID 8206948, 7697815, 7918648, 1908848, 1521461, 8702826, 9630449
- HAMP: ExTRI2 (3 up, 0 down); PMID 25151311, 26343458
- HAS2: ExTRI2 (4 up, 0 down); PMID 32284328
- HBEGF (heparin binding EGF like growth factor): ExTRI2, TFactS, GEREDB (3 up, 0 down); PMID 15761212, 31742704, 11530010
- HCRT: ExTRI2 (44 up, 2 down); PMID 20236223, 23707248, 18080115, 15693287, 15129159, 21949857, 12752381, 19815001 and 34 more
- HCST: ExTRI2, NTNU Curated (2 up, 0 down); PMID 18097042
- HDAC3 (histone deacetylase 3): ExTRI2; PMID 35669261
- HDAC5: ExTRI2; PMID 31364821
- HDC: ExTRI2, GEREDB (4 up, 0 down); PMID 9142914
- HECA (HECA ribonucleoprotein granule regulator): ExTRI2; PMID 9142914
- HIF1A: ExTRI2 (2 up, 0 down); PMID 24894716, 26415222, 32233025
- HMOX1 (heme oxygenase 1): ExTRI2, GEREDB (10 up, 0 down); PMID 18689604, 28438516, 9434639, 8630002, 20486760, 26742524, 10473555, 17277740 and 1 more
- HOXA3: ExTRI2; PMID 10603348
- HOXB3: ExTRI2; PMID 10603348
- HPGD: ExTRI2; PMID 12914529
- HSD3B2: ExTRI2, SIGNOR (3 up, 0 down); PMID 19022561
- HSPA1B: ExTRI2 (2 up, 0 down); PMID 8479154, 2108173
- HSPA4: ExTRI2 (3 up, 0 down); PMID 9223058, 1482045
- HSPA5: ExTRI2 (7 up, 0 down); PMID 11127825, 15668729, 11719466, 37983263
- HSPA8: ExTRI2; PMID 37983263
- HSPB1: ExTRI2; PMID 11768612
- HSPB2: GEREDB; PMID 8796125
- HSPH1: TRRUST, DoRothEA_A (2 up, 0 down); PMID 20188076
- HTR2C: ExTRI2; PMID 25522398
- IAPP: ExTRI2 (2 up, 0 down); PMID 21589925, 21116608
- ICAM1: ExTRI2, GEREDB (8 up, 0 down); PMID 11356008, 10479648, 15505101, 9218873, 18982426, 25734900, 29104780
- IFNG: ExTRI2, CytReg (6 up, 1 down); PMID 8756632, 7759501, 19285436, 12842891, 16713974, 12432566, 25126745, 18641343
- IFNL1: ExTRI2; PMID 27527594
- IGF1 (insulin like growth factor 1): ExTRI2 (2 up, 0 down); PMID 30293548, 8135834
- IGKV2D-26: ExTRI2; PMID 10838085
- IL10: ExTRI2, CytReg (7 up, 1 down); PMID 25567680, 17237407, 26122641, 35592527, 19246943, 33150865, 16569682
- IL11: ExTRI2 (3 up, 0 down); PMID 24036113, 25545915, 27885183
- IL18: ExTRI2, CytReg (2 up, 0 down); PMID 10975835, 15543578
- IL1A: ExTRI2, HTRI, TRRUST, CytReg, DoRothEA_A (2 up, 0 down); PMID 8688489, 23846687
- IL1R1: ExTRI2 (2 up, 0 down); PMID 19587010
- IL1RN: ExTRI2, CytReg (3 up, 0 down); PMID 11933077
- IL2: ExTRI2, TFactS, CytReg, GEREDB, NTNU Curated, DoRothEA_A (33 up, 5 down); PMID 9233628, 7739550, 8468462, 8660843, 7565732, 8473495, 9590239, 1737937 and 31 more
- IL22: ExTRI2; PMID 34686544
- IL23A: ExTRI2, CytReg (2 up, 0 down); PMID 19592489, 28013342, 33077627
- IL27: ExTRI2, CytReg, NTNU Curated (3 up, 0 down); PMID 21482740, 35196096
- IL3: ExTRI2, TFactS, CytReg (2 up, 0 down); PMID 8454603
- IL31: CytReg; PMID 25595785
- IL4 (interleukin 4): ExTRI2, TFactS, CytReg (2 up, 1 down); PMID 9133600, 10772943, 7665092, 7722312
- IL5: ExTRI2, TFactS, CytReg, GEREDB (9 up, 0 down); PMID 12452838, 17845581, 16373364, 15271374
- IL6: ExTRI2, TFactS, CytReg, DoRothEA_A (16 up, 9 down); PMID 11028561, 18502099, 25567680, 10542237, 20351184, 24994901, 10037779, 23928112 and 17 more
- IL6ST: ExTRI2; PMID 16624864
- IRAK3 (interleukin 1 receptor associated kinase 3): ExTRI2; PMID 27562721
- IRF1: ExTRI2; PMID 14651778
- ITGA11: ExTRI2; PMID 38218272
- ITGA2: ExTRI2 (3 up, 0 down); PMID 28846105, 23418787, 37481839
- ITGAX: ExTRI2, NTNU Curated (2 up, 0 down); PMID 8649434
- ITGB3: ExTRI2; PMID 29518052
- ITGB4: ExTRI2; PMID 25945837
- ITPR1: ExTRI2; PMID 25430056
- IVL: ExTRI2, NTNU Curated; PMID 20006635, 35053118
- JUN: ExTRI2, TFactS, NTNU Curated (10 up, 2 down); PMID 11736649, 7761104, 7935449, 9746785, 1667087, 10639331, 8039503, 1945831 and 8 more
- JUNB: ExTRI2, GEREDB (5 up, 1 down); PMID 9454625, 7761104, 23469182, 37983263, 1667087, 8943073, 12034357
- JUND: ExTRI2, NTNU Curated (2 up, 3 down); PMID 9602173, 10523647, 1966043, 12034357
- KDR: ExTRI2; PMID 31744543
- KISS1: ExTRI2 (9 up, 2 down); PMID 25958044, 6552340, 19945459, 31461711, 16793876, 18753370, 24112790, 8090710 and 4 more
- KL: ExTRI2; PMID 21051829
- KLF2: ExTRI2; PMID 37795100
- KLF4: ExTRI2; PMID 30585268
- KLF6: ExTRI2; PMID 37983263
- KLK6: NTNU Curated; PMID 9495317
- KRT18: ExTRI2 (5 up, 0 down); PMID 1696235, 9034603, 1581607
- LAT: ExTRI2; PMID 22382685
- LDLR: ExTRI2, GEREDB; PMID 7683421
- LEF1: ExTRI2; PMID 10629227
- LEPR (leptin receptor): ExTRI2; PMID 19279251
- LGALS1: ExTRI2; PMID 31328390
- LGI1: ExTRI2; PMID 19557575
- LHB: ExTRI2 (2 up, 0 down); PMID 8090684, 23275456
- LIF: ExTRI2 (4 up, 0 down); PMID 31742704, 30103949, 33431816, 20564184, 8464240
- LMX1B: ExTRI2; PMID 22641087
- LOXL2: ExTRI2 (2 up, 0 down); PMID 32686768
- LPL: ExTRI2 (4 up, 2 down); PMID 11916942, 8419145, 26542288, 9519750, 37225283, 8123005
- LRPAP1: ExTRI2; PMID 15047839
- MAF: ExTRI2, HTRI, DoRothEA_A; PMID 21163924, 8552399
- MAGEC2: ExTRI2; PMID 35355564, 8089630
- MALAT1 (metastasis associated lung adenocarcinoma transcript 1): ExTRI2; PMID 25600645
- MAPRE2: ExTRI2; PMID 2548844
- MAPT: ExTRI2; PMID 10527457
- MAT2A: ExTRI2; PMID 23588207
- MDH1: ExTRI2; PMID 34207926
- MDM2: ExTRI2, GEREDB (2 up, 0 down); PMID 10348347, 19638633
- MET: ExTRI2 (3 up, 0 down); PMID 11053448, 10713700, 8175699
- MIMT1: ExTRI2; PMID 1741383
- MIR144: ExTRI2 (2 up, 0 down); PMID 27297132
- MIR146B: ExTRI2; PMID 21266476
- MIR206: ExTRI2, GEREDB (2 up, 0 down); PMID 19721712
- MIR551A (microRNA 551a): ExTRI2 (3 up, 0 down); PMID 30670568
- MMP1: ExTRI2, HTRI, TRRUST, NTNU Curated, DoRothEA_A (26 up, 2 down); PMID 15090544, 19028685, 9334186, 20463008, 30440036, 21241837, 16098031, 26751737 and 28 more
- MMP12: ExTRI2; PMID 33958583, 18823978
- MMP13: ExTRI2, TFactS, NTNU Curated (41 up, 0 down); PMID 10779518, 11641401, 12460732, 14575638, 19038372, 19126648, 19241444, 35621221 and 20 more
- MMP2: ExTRI2, DoRothEA_A (8 up, 3 down); PMID 20432471, 34793827, 22865631, 26679052, 35817647, 16258061, 15777790, 32922544 and 3 more
- MMP3: ExTRI2, TRRUST, TFactS, GEREDB, DoRothEA_A (8 up, 1 down); PMID 9334186, 20609072, 8921230, 8601460, 7489723, 8144618, 24379408, 23608488 and 5 more
- MMP7 (matrix metallopeptidase 7): ExTRI2, TRRUST, NTNU Curated, DoRothEA_A (9 up, 0 down); PMID 11774399, 22076613, 30303742, 29234409, 21814482, 15860507
- MMP8: ExTRI2 (3 up, 0 down); PMID 31279213, 36005758, 29071384
- MMP9: ExTRI2, TRRUST, GEREDB, NTNU Curated, DoRothEA_A (50 up, 9 down); PMID 18809380, 21238464, 21474819, 10935492, 11774399, 16554298, 12032150, 23508111 and 54 more
- MTA1: ExTRI2; PMID 27044752
- MUC5AC: ExTRI2; PMID 28602698
- MYB: ExTRI2, GEREDB, NTNU Curated; PMID 3194397, 3462732, 9362453
- MYC: ExTRI2, TRRUST, GEREDB, NTNU Curated, DoRothEA_A (12 up, 8 down); PMID 2498162, 8490168, 1696944, 2463066, 2139817, 7654239, 11939505, 9950153 and 13 more
- NACC1 (nucleus accumbens associated 1): ExTRI2; PMID 14521994
- NANOG: ExTRI2 (2 up, 0 down); PMID 38233377, 27965308
- NEAT1: ExTRI2; PMID 36171622
- NECTIN4: ExTRI2 (2 up, 0 down); PMID 38063270
- NEFL: ExTRI2, TRRUST, DoRothEA_A (3 up, 0 down); PMID 8180132
- NFATC1: ExTRI2, NTNU Curated, DoRothEA_A (41 up, 1 down); PMID 15073183, 23619911, 34401407, 24431283, 28231743, 25435425, 27653144, 27829167 and 33 more
- NFE2L2: ExTRI2; PMID 25935309
- NFKBIA (NFKB inhibitor alpha): ExTRI2; PMID 8700518
- NGF: ExTRI2, TRRUST, NTNU Curated, DoRothEA_A (23 up, 0 down); PMID 2111020, 32949999, 8568943, 2542953, 9952411, 8473901, 7568884, 32240297 and 16 more
- NLRP3: ExTRI2 (2 up, 0 down); PMID 29743866
- NOS1: ExTRI2, DoRothEA_A; PMID 25139062
- NOS2: ExTRI2, TRRUST, GEREDB, DoRothEA_A (13 up, 4 down); PMID 12788789, 9776360, 14565925, 8603591, 19135542, 34031145, 25876760, 7679081 and 4 more
- NOTCH1: ExTRI2; PMID 27965308
- NOTCH2: ExTRI2, GEREDB (2 up, 0 down); PMID 20876509
- NPAS4: ExTRI2; PMID 28957664
- NPM1: ExTRI2 (2 up, 0 down); PMID 30085406
- NPPA: ExTRI2, TRRUST, TFactS, GEREDB, NTNU Curated, DoRothEA_A (6 up, 11 down); PMID 1530876, 7721415, 8417355, 19538471, 21635224, 1832094, 9403552, 24885948 and 2 more
- NPPB: ExTRI2; PMID 24039778
- NPY: ExTRI2, TRRUST, GEREDB (9 up, 2 down); PMID 8036020, 15157984, 16084549, 17868324, 11277982, 32831833, 11196643, 9875353 and 3 more
- NQO1: ExTRI2, HTRI, TRRUST, TFactS, GEREDB, NTNU Curated, DoRothEA_A (5 up, 7 down); PMID 9058597, 8004128, 8375015, 8065332, 8962164, 9918819, 7957257, 7620221
- NR4A1: ExTRI2, GEREDB, NTNU Curated (6 up, 0 down); PMID 8713950, 20847229, 7969116, 27164028, 33624592, 8113317
- NR4A3: ExTRI2; PMID 27164028
- NRF1: ExTRI2; PMID 21233487
- NRGN: ExTRI2; PMID 22364734
- NRIP1: ExTRI2; PMID 34707101
- NTRK2: ExTRI2 (3 up, 0 down); PMID 31364821, 30718415, 34547370
- NTS: ExTRI2, TRRUST, TFactS, GEREDB, DoRothEA_A (6 up, 0 down); PMID 7791794, 7804603, 8182549, 7675173, 7914659, 9421173, 7476995, 17077290 and 1 more
- NUCB2: ExTRI2 (4 up, 0 down); PMID 37844783, 18048495, 27396908, 32932902
- NUP62: ExTRI2; PMID 35545049
- NUPR1 (nuclear protein 1, transcriptional regulator): ExTRI2; PMID 33649793
- ODC1: ExTRI2, GEREDB (10 up, 0 down); PMID 8101634, 20410304, 8196666, 8014873, 1667087, 3277634, 7965748
- OLR1: ExTRI2; PMID 35513168
- OPRK1: ExTRI2; PMID 30664863
- OSCAR: ExTRI2 (2 up, 0 down); PMID 24630975, 26271279, 36193131, 17158225, 20466061
- OXT: ExTRI2 (7 up, 0 down); PMID 9535288, 24730419, 11971748, 29671014, 26803341, 8321410, 8713950, 23363338 and 1 more
- OXTR: ExTRI2, TRRUST, NTNU Curated (5 up, 0 down); PMID 10218980
- PADI3: ExTRI2, NTNU Curated (2 up, 0 down); PMID 18923650
- PCNA: ExTRI2 (2 up, 0 down); PMID 7541312, 7634414
- PCSK1N (proprotein convertase subtilisin/kexin type 1 inhibitor): ExTRI2; PMID 20830308
- PDCD1LG2: ExTRI2 (3 up, 0 down); PMID 29596910
- PDGFA: GEREDB; PMID 1333990
- PDGFB: DoRothEA_A
- PDPN: ExTRI2, NTNU Curated (3 up, 0 down); PMID 18757399, 21801875, 20414092
- PDYN: ExTRI2, GEREDB (24 up, 0 down); PMID 9089206, 9037530, 9116798, 7568884, 7777163, 9473689, 9555037, 12963037 and 11 more
- PENK (proenkephalin): ExTRI2, TFactS, GEREDB, NTNU Curated, DoRothEA_A (23 up, 2 down); PMID 7568884, 7477937, 7894225, 2512642, 8346209, 8632147, 9147818, 1828294 and 24 more
- PES1: ExTRI2, NTNU Curated; PMID 22860098
- PGF: ExTRI2; PMID 20351105
- PGP: ExTRI2 (6 up, 0 down); PMID 26867563, 29483928, 23494858
- PHF5A: ExTRI2; PMID 36609277
- PLA2G1B: ExTRI2; PMID 9357993, 15251444
- PLA2G4A: ExTRI2, DoRothEA_A (3 up, 0 down); PMID 21268080, 24069158
- PLAGL1: ExTRI2, GEREDB; PMID 16061485
- PLAT: ExTRI2 (2 up, 0 down); PMID 26478151, 1648385
- PLAUR: ExTRI2, TRRUST, TFactS, NTNU Curated, DoRothEA_A (2 up, 1 down); PMID 10471035, 8798512, 28438516, 10447677, 29710490
- PLCB1: ExTRI2; PMID 19538471
- PLCB3: ExTRI2; PMID 19538471
- PLCD1: ExTRI2; PMID 19538471
- PLCG1: ExTRI2; PMID 19538471
- PLPP1: ExTRI2; PMID 31534541
- POFUT1 (protein O-fucosyltransferase 1): ExTRI2 (3 up, 0 down); PMID 31260062
- POMC: ExTRI2, NTNU Curated (27 up, 0 down); PMID 1331087, 1663213, 7894465, 8592520, 8793851, 10473270, 1978316, 8791903 and 15 more
- POSTN: ExTRI2 (2 up, 0 down); PMID 36172351, 18799196
- PPARG: ExTRI2 (2 up, 1 down); PMID 24411941, 36696803, 36299776
- PRDX1: ExTRI2; PMID 19941984
- PRKCA: ExTRI2; PMID 12494454
- PRKCG: ExTRI2; PMID 18685019, 1618788
- PRL: ExTRI2 (3 up, 0 down); PMID 7796933, 7648371, 21573453, 25195605
- PRLH: ExTRI2; PMID 32292065, 16917019, 15862908
- PROM1: ExTRI2; PMID 24793792
- PTGES: ExTRI2; PMID 30124866
- PTGS2: ExTRI2, HTRI, TRRUST, DoRothEA_A (16 up, 1 down); PMID 9620167, 11278336, 12057991, 17556653, 26430963, 14581379, 27297132, 11901151 and 12 more
- PTPRO: ExTRI2, NTNU Curated (3 up, 0 down); PMID 22001392, 19095770
- RAB11A (RAB11A, member RAS oncogene family): ExTRI2 (2 up, 0 down); PMID 15972968
- RAC2: ExTRI2; PMID 11568009
- RAD51: ExTRI2; PMID 24793792
- RARB: ExTRI2; PMID 12494454
- RARG: ExTRI2; PMID 8940178
- RB1: NTNU Curated; PMID 7872673
- RBFOX2: ExTRI2 (2 up, 0 down); PMID 15047839
- RELA: ExTRI2; PMID 35405275
- RELB: ExTRI2, NTNU Curated (2 up, 0 down); PMID 15596805
- RHO: ExTRI2; PMID 10711713
- RHOB: ExTRI2; PMID 11160903
- RLN3: ExTRI2; PMID 15845093
- RTN4: ExTRI2 (2 up, 0 down); PMID 33963651
- RXRA: ExTRI2; PMID 8940178
- S100A4: ExTRI2; PMID 17141758
- SAG: ExTRI2; PMID 10711713
- SCG2: ExTRI2; PMID 33299180
- SDHB (succinate dehydrogenase complex iron sulfur subunit B): ExTRI2; PMID 34103526
- SEC14L2 (SEC14 like lipid binding 2): ExTRI2 (3 up, 0 down); PMID 9674566, 12815752, 10716541, 11596052
- SERPINA3: ExTRI2, GEREDB; PMID 10828073
- SERPINB2: ExTRI2, NTNU Curated (5 up, 0 down); PMID 22334683, 8631129, 8089630
- SERPINB5 (serpin family B member 5): NTNU Curated (2 up, 0 down); PMID 2124518
- SERPINE1: ExTRI2, NTNU Curated (16 up, 0 down); PMID 11223948, 12390531, 8917435, 22389473, 10477732, 8641204, 15319566, 20351105 and 3 more
